diacylglycerol and triacylglycerol biosynthesis

Organisms with evidence: Arabidopsis thaliana, Carthamus tinctorius, Limnanthes douglasii, Pisum sativum, Ricinus communis
Source: PlantCyc 17.0

Identifier: TRIGLSYN-PWY
Pathway class: Fatty Acid and Lipid Biosynthesis
Expected taxonomic range: Eukaryota
References: PMID 16667178, 20101470, 10829075, 15247387, 15907694

Summary:
Triacylglycerol (TAG) is the major lipid reserve in plants and animals. The assembly of TAG occurs in the endoplasmic reticulum (ER). Four consecutive reactions are catalyzed by ER membrane bound enzymes. The two intermediates, phosphatidate and 1,2-diacylglycerol, are also substrates for the synthesis of membrane lipids glycosylglycerides and phosphoglycerides. Thus, the last step in the pathway, catalyzed by diacylglycerol acyltransferase, is the only dedicated step in triacylglycerol synthesis. The traditional Kennedy pathway does not include the reaction (EC 2.3.1.158, phospholipid:diacylglycerol acyltransferase, PDAT) where phospholipid is utilized as the acyl donor in TAG formation. The role of the PDAT route in TAG biosynthesis was clearly shown in yeast[PMID 10829075]. PDAT activity in plants was demonstrated in a few oil seed plants including caster bean[PMID 10829075]. The caster bean seeds have a high content of ricinoleat in the seed oil. Ricinoleat and other unusual fatty acids are modified from acyl groups linked to phospholipids, and transferred to TAG afterwards. PDAT was proposed playing an important role in the last step. However, the contribution of PDAT to TAG biosynthesis in other plants is not clear. Overexpressing or knockout of the Arabidopsis PDAT had no effect on TAG biosynthesis[PMID 15247387, 15907694]. The constitution of different species of saturated and unsaturated fatty acids at the sn-1, sn-2, and sn-3 positions of the glycerol backbone varies among different plants, and is determined by substrate specificities of the three acyltransferases involved in this pathway. The composition of distinct fatty acids in TAG determines the quality and property of lipids of different plants, and also contributes to cold temperature sensitivity of different plants.

Steps:
1. an acyl-CoA + sn-glycerol 3-phosphate => a 2-lysophosphatidate + coenzyme A (EC 2.3.1.15; RXN-1381)
   enzyme: glycerol-3-phosphate O-acyltransferase [Arabidopsis thaliana], encoded by GPAT6 (AT2G38110), AT3G11430, GPAT4 (AT1G01610), AT5G06090
   enzyme: glycerol-3-phosphate O-acyltransferase [Arabidopsis thaliana], encoded by GPAT1 (AT1G06520); located in mitochondrion, endoplasmic reticulum membrane; evidence: PMID 12897259, 15806101. Note: GPAT1 encodes a membrane-associated mitochondrial localized protein with glycerol-3-phosphate acyltransferase activity, based on genetic complementation of a yeast mutant. The transcript is expressed in flower buds, siliques, leaves, and roots based on Northern blots and it has been associated with several tissues via microarray expression analysis, as well. Homozygous mutant gpat1 plants are male sterile due to aberrant tapetal degradation and pollen development. These mutants also have abnormal glycerolipid levels. Substrate specificity assays in yeast extracts demonstrated that GPAT1 seems to be quite specific for sn-glycerol 3-phosphate (G-3-P) because the levels of G-3-P acylation do not show any reduction when dihydroxyacetone phosphate, lysophosphatidic acid, or sterols are added to the reaction mixture. In contrast the enzyme appears to accept several different saturated and unsaturated acyl:CoA donors. In the absence of 5 mM EDTA in the reaction mixture, the highest levels of sn-glycerol 3-phosphate acylation occured in the presence of C16:1-CoA and C18:1-CoA. However, in the presence of 5 mM EDTA, the acyl-donor preference shifted and C18:0-CoA was the best substrate.
   enzyme: glycerol-3-phosphate O-acyltransferase [Arabidopsis thaliana], encoded by GPAT8 (AT4G00400); evidence: PMID 12897259. Note: Glycerol-3-phosphate acyltransferase (GPAT) catalyzes the acylation reaction at the sn-1 position of glycerol 3-phosphate. The plant cell contains three types of GPAT, which are located in the chloroplasts, mitochondria and cytoplasm. The enzyme in chloroplasts is soluble and uses acyl-(acyl-carrier protein) as the acyl donor, whereas the enzymes in the mitochondria and the cytoplasm are bound to membranes and use acyl-CoA as the acyl donor [PMID 7678766, 9370311]. Eight GPAT genes have been identified in Arabidopsis. GPAT1 was shown to encode a mitochondrial enzyme. GPAT4, GPAT5 and GPAT8 were shown to be essential for cutin biosynthesis [PMID 17259262, 17991776]. GPAT2, GPAT3, GPAT6 and GPAT7 have not been characterized yet. Double knockouts gpat4/gpat8 were strongly reduced in cutin and were less resistant to desiccation and to infection by fungus. They also showed striking defects in stomata structure. Overexpression of GPAT4 or GPAT8 in Arabidopsis increased the content of C16 and C18 cutin monomers in leaves and stems by 80%.
2. an acyl-CoA + a 2-lysophosphatidate => a phosphatidate + coenzyme A (EC 2.3.1.51; RXN-1623)
   enzyme: lysophosphatidate acyltransferase [Limnanthes douglasii], encoded by LAT2, LAT1; evidence: PMID 12049644, 8539298. Note: LPAAT catalyzes acylation of the sn-2 position of triacylglycerol. The substrate specificity of LPAAT in a given plant species generally determines what fatty acid species are incorporated at the sn-2 position. LPAAT has been cloned from maize and meadow foam. There are two LPAAT genes in meadow foam, whereas only one in maize. The enzyme activity of both LAT1 and LAT2 in meadow foam was confirmed by in vitro assay. In addition, LAT2 was shown to functional complement the E.coli LPAAT deficient strain. LAT1 is a highly selective acyltransferase that could only use 18:1-CoA as a substrate. LAT2 is less selective. The highest activity was shown towards 22:1-CoA, followed by 16:0- and 18:1-CoA. The substrate specificities of LAT1 and LAT2 are consistent with their proposed roles, for LAT1 in membrane lipid biosynthesis and LAT2 in storage lipid biosynthesis. This is plausible. Plant cell membranes predominantly contain C16 and C18 unsaturated fatty acids, whereas storage lipids contain a wide range of fatty acids including saturated fatty acids and very long-chain unsaturated fatty acids. The protein level of LAT1 and LAT2 in different plant tissues was detected by antibodies. LAT1 is present in both leaves and developing seeds, whereas LAT2 is only detected in developing seeds. This again is consistent with their proposed roles. The role of LAT2 in triacylglycerol biosynthesis was further shown by transformation of LAT2 in oil seed rape which does not normally contain 22:1-CoA at the sn-2 position. The transformation of the meadow foam LAT2 inserted 22:1-CoA at the sn-2 position.
   enzyme: 1-acylglycerol-3-phosphate O-acyltransferase [Arabidopsis thaliana], encoded by ATS2 (AT4G30580), AT3G57650, AT1G51260
   enzyme: lysophosphatidate acyltransferase [Pisum sativum], gene not recorded. Note: In vitro assay of the partially purified pea microsomal LPAAT showed that it has higher activity with unsaturated acyl-CoAs than with saturated ones. Acyl-ACPs can not be used as substrates. Among the tested, 18:1-CoA is the most effective acyl-CoA donor. The enzyme can also accept 16:0-CoA. The pea microsomal LPAAT is also selective with acyl acceptors. 1-oleoylglycerol-3-phosphate is used at higher rates than 1-palmitoylglycerol-3-phosphate. This acyl acceptor selectivity is only found with microsomal LPAATs. Neither the reported plastid nor mitochondrial LPAATs displayed such selectivity.
3. H2O + a phosphatidate => phosphate + a 1,2-diacyl-sn-glycerol (EC 3.1.3.4; PHOSPHATIDATE-PHOSPHATASE-RXN)
   enzyme: phosphatidic acid phosphatase [Arabidopsis thaliana], encoded by LPPε2 (AT5G66450); located in chloroplast; evidence: PMID 17652095. Note: LPPε2 (this protein), LPPε1, and LPPγ are part of a family of lipid phosphatidate phosphatases with prokaryotic origins. All three enzymes can be localized to the plastid based on immunolocalization studies. Of these three, LPPγ has the highest level of transcripts in Arabidopsis shoots. In addition, although heterozygous lppγ mutants produce pollen that have defects in pollen tube germination and no homozygous mutants have been recovered, the lppε1/ lppε2 double mutants appear to have wild type growth and a wild type lipid profile. These data suggest that LPPγ is the most important plastidic member of the family.
   enzyme: phosphatidic acid phosphatase [Arabidopsis thaliana], encoded by LPPε1 (AT3G50920); located in chloroplast; evidence: PMID 17652095. Note: LPPε1 (this protein), LPPε2, and LPPγ are part of a family of lipid phosphatidate phosphatases with prokaryotic origins. All three enzymes can be localized to the plastid based on immunolocalization studies. Of these three, LPPγ has the highest level of transcripts in Arabidopsis shoots. In addition, although heterozygous lppγ mutants produce pollen that have defects in pollen tube germination and no homozygous mutants have been recovered, the lppε1/ lppε2 double mutants appear to have wild type growth and a wild type lipid profile. These data suggest that LPPγ is the most important plastidic member of the family.
   enzyme: 3-sn-phosphatidate phosphohydrolase [Arabidopsis thaliana], encoded by PAH1 (AT3G09560); evidence: PMID 19923426. Note: PAH1 encodes a phosphatidate phosphohydrolase that participates in the eukaryotic phosopholipid biosynthesis. However it is unclear whether all of the phosphatidate that it acts on is derived from the breakdown of membrane phospholipids, such as phosphatidyl choline, or whether some of it can be provided by the de novo biosynthetic pathways. Meanwhile, several experiments suggest that the diacyglycerol produced by this enzyme may feed into the lipid modification pathways present in both the inner and outer envelope membranes of the chloroplast. PAH1 is a member of the lipin family of proteins. Physiological tests performed using pah1/pah double mutants indicate that these loci play an important role in helping Arabidopsis plants endure phosphate deficient conditions.
   enzyme: 3-sn-phosphatidate phosphohydrolase [Arabidopsis thaliana], encoded by PAH2 (AT5G42870); evidence: PMID 19923426. Note: PAH2 encodes a phosphatidate phosphohydrolase that participates in the eukaryotic phosopholipid biosynthesis. However it is unclear whether all of the phosphatidate (PA) that it acts on is derived from the breakdown of membrane phospholipids, such as phosphatidyl choline, or whether some of it can be provided by the de novo PA biosynthetic pathways. Meanwhile, several experiments suggest that the diacyglycerol produced by this enzyme may feed into the lipid modification pathways present in both the inner and outer envelope membranes of the chloroplast. PAH2 is a member of the lipin family of proteins. Physiological tests performed using pah1/pah2 double mutants indicate that these loci play an important role in helping Arabidopsis plants endure phosphate deficient conditions.
   enzyme: phosphatidate phosphatase [Arabidopsis thaliana], encoded by LPP1 (AT2G01180), LPP2 (AT1G15080); evidence: PMID 11278556. Note: Two isoforms of lipid phosphate phosphatase exist in Arabidopsis. The two isoforms take both a 1,2-diacyl-sn-glycerol 3-diphosphate (DGPP) and a 1,2-diacyl-sn-glycerol-3-phosphate as substrates. Isoform LPP1 has a preference of DGPP for substrate, whereas isoform LPP2 does not have preference over the two substrates.
   enzyme: phosphatidic acid phosphatase [Arabidopsis thaliana], encoded by LPPγ (AT5G03080); located in chloroplast; evidence: PMID 17652095. Note: LPPγ (this protein), LPPε1, and LPPε2 are part of a family of lipid phosphatidate phosphatases with prokaryotic origins. All three enzymes can be localized to the plastid based on immunolocalization studies. Of these three, LPPγ has the highest level of transcripts in Arabidopsis shoots. In addition, although heterozygous lppγ mutants produce pollen that have defects in pollen tube germination and no homozygous mutants have been recovered, the lppε1/ lppε2 double mutants appear to have wild type growth and a wild type lipid profile. These data suggest that LPPγ is the most important plastidic member of the family.
   follows step 4
4. CTP + a 1,2-diacyl-sn-glycerol => CDP + a phosphatidate + H+ (EC 2.7.1.174; RXN-12959)
   no enzyme is linked to this step in the database
5. 2 1,2-diacyl-sn-glycerol <=> a triacyl-sn-glycerol + a 2-acylglycerol (EC 2.3.1; RXN-12383)
   enzyme: diacylglycerol:diacylglycerol transacylase [Chlamydomonas reinhardtii], encoded by PDAT1 (Cre02.g106400); evidence: PMID 23012436. Note: The Chlamydomonas PDAT is a multifunctional enzyme. In vitro enzyme assay showed that it had a strong preference for anionic phospholipids such as phosphatidate, phosphatidylserine, phosphatidylinositol and phosphatidylglycerol. The enzyme had much less activity with phosphatidylethanolamine or phosphatidylcholine. In addition to the typical phospholipid:diacylglycerol acyltransferase activity, the enzyme also had DAG:DAG transacylase activity, which was nonetheless only one-seventh of its PDAT activity. The enzyme was also shown to have a novel activity, galactolipid:diacylglycerol acyltransferase. It was able to use specifically, monogalactosyldiacylglycerol (MGDG) in TAG synthesis. In addition to all the acyltransferase activities, the enzyme also had a broad lipase activity towards TAG, phospholipids and galactolipids.
   enzyme: diacylglycerol transacylase [Carthamus tinctorius], gene not recorded
   follows step 3
6. a phosphatidylcholine + a 1,2-diacyl-sn-glycerol => a triacyl-sn-glycerol + a 2-lysophosphatidylcholine (EC 2.3.1.158; RXN-1641)
   enzyme: phospholipid:diacylglycerol acyltransferase [Arabidopsis thaliana], encoded by AT5G13640; evidence: PMID 15247387. Note: The Arabidopsis PDAT can use different phospholipids as acyl donor, with acyl groups of 10-22 carbon chain length at either sn- positions. Acyl group at the sn-2 position of phosphatidylcholine is however used three times greater than at the sn-1 position. The highest activity is with acyl groups having multiple double bonds, epoxy or hydroxy groups. Among the tested, the enzyme activity was highest with ricinoleoyl. 18:0- and 22:1-acyl groups gave the lowest enzyme activity. Among different phospholipid species, higher activity is with phosphatidylethanolamine than with phosphatidate or phosphatidylcholine.
   enzyme: phospholipid:diacylglycerol acyltransferase [Ricinus communis], gene not recorded; evidence: PMID 10829075. Note: PDAT activity was detected in caster bean seed microsome fraction. Radio-labeled ricinoleoyl and vernoloyl groups are effectively transferred from phosphatidylcholine to DAG forming triacylglycerol.
   follows step 3
7. a 1,2-diacyl-sn-glycerol + an acyl-CoA => a triacyl-sn-glycerol + coenzyme A (EC 2.3.1.20; DIACYLGLYCEROL-O-ACYLTRANSFERASE-RXN)
   enzyme: acyl-CoA:diacylglycerol acyltransferase [Arabidopsis thaliana], encoded by AT2G19450; located in endoplasmic reticulum; evidence: PMID 11402213, 10386579, 10571850. Note: DGAT catalyzes the only unique reaction in triacylglycerol biosynthesis. It adds an acyl group to the sn-3 position of diacylglycerol (DAG) and forms triacylglycerol (TAG). DGAT accepts a broad range of acyl-CoA as acyl donor including C18:1, C18:2, and C20:1 acyl-CoA as demonstrated for the Arabidopsis DGAT. Expressing the Arabidopsis cDNA of DGAT in an insect cell culture and in yeast, as well as over-expressing the cDNA in wild type Arabidopsis, demonstrated the DGAT activity in transferring an acyl group to the sn-3 position of DAG [PMID 10386579, 10571850]. Over-expression of the Arabidopsis cDNA in wild type Arabidopsis increased oil deposition in seeds and this increase is correlated to the increased mRNA expression level of DGAT. This indicates that DGAT is a regulatory point of the triacylglycerol biosynthesis pathway.
   enzyme: wax synthase/diacyglycerol acyltransferase [Petunia x hybrida], encoded by WS1. Note: A cDNA clone was isolated from the stigma EST library of Petunia. The cDNA was recombinantly expressed in yeast and the protein was shown to be a bifunctional enzyme having both wax ester synthase as well as DGAT activity. It was also shown that this enzyme is membrane bound alcohol acyltransferase.
   follows step 3

Genes (22): GPAT6, GPAT1, AT3G11430, GPAT4, AT5G06090, GPAT8, LAT2, ATS2, AT3G57650, LAT1, AT1G51260, LPPε2, LPPε1, PAH1, PAH2, LPP1, LPP2, LPPγ, PDAT1, AT5G13640, AT2G19450, WS1
